Caption: Carotenoid biosynthetic pathway of astaxanthin in H. pluvialis. Several intermediates were omitted for the sake of simplification. The carotenoid biosynthesis enzymes phytoene synthase (PSY), phytoene desaturase (PDS), ζ-carotene desaturase (ZDS), lycopene cyclase (LCYB), β-carotene ketolase, and carotenoid hydroxylase (CH) are indicated. The gene expression of phytoene synthase and carotenoid hydroxylase (boxed) have been studied in the present publication.
Paper: Regulation of Two Carotenoid Biosynthesis Genes Coding for  Phytoene Synthase and Carotenoid Hydroxylase during Stress-Induced  Astaxanthin  Formation in the Green Alga Haematococcus  pluvialis. Jens Steinbrenner, et al. Plant Physiol. 2001 Feb;125(2):810-817. PMC64882, F1
Pathway figure: Carotenoid biosynthetic pathway of astaxanthin in  H
